Organism: Dictyostelium discoideum (Social amoeba)

Member: Alkyldihydroxyacetonephosphate synthase, gene eapA, UniProt O96759, EC 2.5.1.26
  a long chain fatty alcohol + a 1-acylglycerone 3-phosphate = a 1-O-alkylglycerone 3-phosphate + a long-chain fatty acid + H(+) [RHEA:36171] PMID:17562315
  Cofactors: FAD
  Location: Peroxisome
  Function: Catalyzes the exchange of an acyl for a long-chain alkyl group and the formation of the ether bond in the biosynthesis of ether phospholipids.

Pathway: ether lipid biosynthesis (glycerolipid metabolism) in Dictyostelium discoideum (Social amoeba).
